Alpha-galactosidase A (gene GLA, UniProt P06280, HMDBP00723); also called Agalsidase, Alpha-D-galactosidase A, Alpha-D-galactoside galactohydrolase, Melibiase

Organism: Homo sapiens
Type: enzyme
EC: 3.2.1.22
Location: Lysosome
General function: Involved in catalytic activity
Domains: Melibiase (PF02065)

Reactions
reaction R01101 (experimental data)
reaction R01103 (experimental data)
reaction R01104 (experimental data)
reaction R01194 (experimental data)
reaction R01329 (experimental data)
reaction R02926 (experimental data)
reaction R03634 (experimental data)
Digalactosylceramide + Water = Galactosylceramide + beta-D-Galactose (experimental data; R04019)
Digalactosyl-diacylglycerol + Water = 1,2-Diacyl-3-beta-D-galactosyl-sn-glycerol + beta-D-Galactose (experimental data; R04470)
reaction R05549 (experimental data)
Water + Globotriaosylceramide = beta-D-Galactose + Lactosylceramide (experimental data; R05961)
reaction R06091 (experimental data)

Associated metabolites
D-Galactose; D-Glucose; Melibiose; Raffinose; Sucrose; Stachyose; Glycerol; D-Mannose; myo-Inositol; Sorbitol; Water; Galabiosylceramide (d18:1/9Z-18:1); Galabiosylceramide (d18:1/16:0); Galabiosylceramide (d18:1/18:0); Galabiosylceramide (d18:1/20:0); Galabiosylceramide (d18:1/22:0); Galabiosylceramide (d18:1/24:1(15Z)); Galabiosylceramide (d18:1/26:1(17Z)); Galabiosylceramide (d18:1/26:0); Galabiosylceramide (d18:1/24:0); Galabiosylceramide (d18:1/25:0); LacCer(d18:1/12:0); LacCer(d18:1/24:1(15Z)); LacCer(d18:1/26:1(17Z)); LacCer(d18:1/26:0); LacCer(d18:1/25:0); Trihexosylceramide (d18:1/12:0); Trihexosylceramide (d18:1/9Z-18:1); Trihexosylceramide (d18:1/16:0); Trihexosylceramide (d18:1/18:0); Trihexosylceramide (d18:1/20:0); Trihexosylceramide (d18:1/22:0); Trihexosylceramide (d18:1/24:1(15Z)); Trihexosylceramide (d18:1/26:1(17Z)); Trihexosylceramide (d18:1/24:0); Trihexosylceramide (d18:1/25:0); Galactinol; LacCer(d18:1/16:0); Galactosylglycerol; Melibiitol; Epimelibiose; Galactosylceramide (d18:1/16:0); Galactosylceramide (d18:1/18:0); Galactosylceramide (d18:1/20:0); Galactosylceramide (d18:1/22:0); Galactosylceramide (d18:1/24:1(15Z)); Galactosylceramide (d18:1/26:1(17Z)); Galactosylceramide (d18:1/18:1(9Z)); 1,2-Di-(9Z,12Z,15Z-octadecatrienoyl)-3-(Galactosyl-alpha-1-6-Galactosyl-beta-1)-glycerol; 1,2-Dioctadecanoyl-3-(galactosyl-B-1-6-galactosyl-B-1)-glycerol; beta-D-Galactose; D-Gal alpha 1->6D-Gal alpha 1->6D-Glucose

Pathways
Fabry disease (SMP00525); Galactose Metabolism (SMP00043); Galactose metabolism (map00052); Galactosemia (SMP00182); Gaucher Disease (SMP00349); Globoid Cell Leukodystrophy (SMP00348); Glycerolipid metabolism (map00561); Glycosphingolipid biosynthesis - globo and isoglobo series (map00603); Krabbe disease (SMP00526); Lysosome (map04142); Metachromatic Leukodystrophy (MLD) (SMP00347); sphingolipid metabolism; Starch and sucrose metabolism (map00500)

Gene Ontology
Biological process: small molecule metabolic process; phospholipid metabolic process; glycoside catabolic process; glycosylceramide catabolic process; negative regulation of nitric oxide biosynthetic process; negative regulation of nitric-oxide synthase activity; oligosaccharide metabolic process
Cellular component: Golgi apparatus; extracellular region; lysosomal lumen
Function: ion binding; cation binding; binding; catalytic activity; hydrolase activity; hydrolase activity, acting on glycosyl bonds; hydrolase activity, hydrolyzing o-glycosyl compounds
Molecular function: protein homodimerization activity; alpha-galactosidase activity; cation binding; galactoside binding; raffinose alpha-galactosidase activity; receptor binding
Process: metabolic process; primary metabolic process; carbohydrate metabolic process

References
PMID 19159218, PMID 15489334, PMID 15772651, PMID 3036505, PMID 2542896, PMID 7626884, PMID 3014515, PMID 2892762, PMID 2836863, PMID 7503918, PMID 15003450, PMID 7911050, PMID 2152885, PMID 1846223, PMID 2171331, PMID 2539398, PMID 1315715, PMID 7504405, PMID 8395937, PMID 8069316, PMID 7531540, PMID 7575533, PMID 7759078, PMID 7599642, PMID 7596372, PMID 8738659, PMID 8875188, PMID 8834244, PMID 8931708, PMID 8807334, PMID 8863162, PMID 9105656, PMID 9100224, PMID 9554750, PMID 9452068, PMID 9452090, PMID 9452111, PMID 10208848, PMID 10090526, PMID 10838196, PMID 10666480, PMID 11076046, PMID 10916280, PMID 11295840, PMID 11668641, PMID 11889412, PMID 12694230, PMID 12786754, PMID 15162124, PMID 15712228, PMID 16533976, PMID 19621417